EGFR activation attenuates the mechanical threshold for integrin tension and focal adhesion formation
EGFR activation attenuates the mechanical threshold for integrin tension and focal adhesion formation. Tejeshwar C. Rao, et al. J Cell Sci. 2020 Jul 1;133(13):jcs238840. PMC7358133, F8

EGFR promotes and organizes integrin mechanics. Model highlighting the role of EGFR signaling in cell spreading, FA organization and maturation, and integrin tension. (A) In the absence of EGF, integrin engagement of RGD results in low direct activation of the integrin signaling pathway. This results in formation of a limited number of immature FAs (magenta) with unorganized cytoskeleton (cyan), leading to relatively small cell spread areas and limited changes in cell morphology. (B) The lowered signaling from direct integrin activation can be rescued in the presence of EGF stimulation. Activated EGFR acts as a mechano-organizer, facilitating integrin tension (yellow), cytoskeletal rearrangement (cyan) and FA maturation (magenta). This results in cells with organized FAs and cytoskeleton, which enhances cell spreading. (C) The tension threshold of the underlying substrate plays an important role in integrin activation and regulation of FA formation and cell spreading (no EGF). However, this effect can be circumvented by activating the ligand-dependent EGFR signaling pathway, which in turn influences the cell mechanics (EGF). The blue trendline illustrates how the mechanical landscape responds to changes in EGF stimulation and tension threshold. EGF stimulation on both the 12 pN and 56 pN TGT surfaces results in collaborative amplification of the signaling pathways influencing cell mechanics. EGFR and integrin work together in a concerted manner, whereby activated EGFR attenuates (tunes) the integrin tension threshold for FA assembly, thus enhancing FA protein recruitment to sites of contact formation and resulting in formation of organized FAs on softer substrates. This ‘mechano-organizing’ property of EGFR regulates FA and cytoskeleton organization, resulting in increased cell spread area, irrespective of the TGT tension threshold.
